Trans-4-coumarate biosynthesis in Petunia hybrida (Petunia)

Class: Phenylpropanoid metabolism

Sub-pathway: trans-4-coumarate from trans-cinnamate
Step 1 of 1: Trans-cinnamate 4-monooxygenase C4H1, gene C4H1, UniProt F1B282, EC 1.14.14.91
  (E)-cinnamate + reduced [NADPH--hemoprotein reductase] + O2 = (E)-4-coumarate + oxidized [NADPH--hemoprotein reductase] + H2O + H(+) [RHEA:10608]
  Cofactors: heme
  Location: Nucleus
  Evidence for the pathway: by similarity
Step 1 of 1: Trans-cinnamate 4-monooxygenase C4H2, gene C4H2, UniProt F1B283, EC 1.14.14.91
  (E)-cinnamate + reduced [NADPH--hemoprotein reductase] + O2 = (E)-4-coumarate + oxidized [NADPH--hemoprotein reductase] + H2O + H(+) [RHEA:10608]
  Cofactors: heme
  Location: Nucleus
  Evidence for the pathway: by similarity
